Organism: Drosophila melanogaster

Receptors in cell-cell communication lists:
- ft (Cadherin-related tumor suppressor): listed by FlyPhoneDB, FlyPhoneDB2; HIPPO signaling pathway; high rank; annotation

Ligand: ds
Protein name: Protein dachsous